Pathway figure: The mitochondrial isoform of phosphoenolpyruvate carboxykinase (PEPCK-M) and glucose homeostasis: has it been overlooked?
Paper: The mitochondrial isoform of phosphoenolpyruvate carboxykinase (PEPCK-M) and glucose homeostasis: has it been overlooked?. Romana Stark, et al. Biochim Biophys Acta. ;1840(4):1313-1330. PMC3943549, F3
Text mining of the figure suggests these Homo sapiens genes: PAEP, PREP, PTPN22, PCK2, PCK1

Caption: Graph shows entry point of gluconeogenic substrates, such as lactate, glycerol or amino acids. Both PEPCKs synthesize PEP from OAA that can feed the TCA cycle (anaplerosis) or serve for various biosynthetic processes (cataplerosis), such as gluconoegenesis. Alanine and glutamine are the main amino acids in the blood and arise during starvation from muscular protein breakdown (proteolysis). Likewise, fatty acids and glycerol are released from triglyceride breakdown (lipolysis) during fasting. Unlike glycerol, acetyl-CoA (fatty acid breakdown) does not contribute to cataplerotic OAA or PEP production or other gluconeogenic intermediates. Glycerol and glucose enter via glyceraldehyde 3-phosphate. Lactate forms in the muscle during anaerobic glycolysis and enters the gluconeogenic pathway via pyruvate and is the main gluconeogenic precursor in the kidney and liver.
